Impaired mechanotransduction of pericytes
Key event 1946, AOP-Wiki

Level of organisation: Cellular

Part of:
- SARS-CoV-2 spike protein binding to ACE2 receptors expressed on pericytes leads to endothelial cell dysfunction, microvascular injury and myocardial infarction. (AOP 426, as key event)